N,N-dimethylphenylethylamine
organism not stated, Comparative Toxicogenomics Database, MeSH C043554

Interactions in context:
- MAOB protein affects the metabolism of N,N-dimethylphenylethylamine (PMID 2551855)
